dscama (ZFIN:ZDB-GENE-050310-7)
GO-CAM causal activity model. Organism: Danio rerio.

Annotated activities:
- dscama acts causally upstream of or within cell migration involved in gastrulation [PMID 15708557]
Other statements:
- dscama (located in plasma membrane) [PMID 15708557]